Ortholog: Chloriridovirus helicase
KEGG ortholog K26884

## Functional classification
- KEGG Orthology (KO) > Not Included in Pathway or Brite > Unclassified: genetic information processing > Viral proteins
